VAV1 (Homo sapiens): relations recorded in NCI Pathway Interaction Database
These relations were computed from reaction records, so a cited paper may support only one of the underlying steps.

VAV1 catalyses a step that follows the step catalysed by PIP5K1A [PMID 1372019, 1374290, 1374684, 1376928, 1381348, 1599430 and 196 more]; PIP5K1B [PMID 1372019, 1374290, 1374684, 1376928, 1381348, 1599430 and 199 more]; PIP5K1C [PMID 1372019, 1374290, 1374684, 1376928, 1381348, 1599430 and 199 more].
VAV1 catalyses a step that precedes the step catalysed by CSF2 [PMID 1652056, 7556092, 7982920, 8052307, 8643691, 9029085 and 34 more]; CSF2RA [PMID 1652056, 7556092, 7982920, 8052307, 8643691, 9029085 and 34 more]; CSF2RB [PMID 1652056, 7556092, 7982920, 8052307, 8643691, 9029085 and 34 more]; INPP5D [PMID 1372019, 1374684, 1381348, 1652056, 2466336, 2833705 and 169 more]; INPPL1 [PMID 1372019, 1374684, 1381348, 1652056, 2466336, 2833705 and 169 more].